A KEGG ortholog group

Name of this ortholog: Straboviridae endonuclease
KEGG ortholog K27634
